Reaction: RNA + Favipiravir riboside triphosphate <-> Diphosphate + RNA (SABIO-RK)

SARS-CoV-2: RNA-directed RNA polymerase (EC 2.7.7.48), rep (P0DTD1). Source: Remdesivir is a direct-acting antiviral that inhibits RNA-dependent RNA polymerase from severe acute respiratory syndrome coronavirus 2 with high potency (PMID 32284326).
  Favipiravir riboside triphosphate + RNA => RNA + Diphosphate; rate law Michaelis-Menten; recombinant; pH 8, 30 °C; Vmax/Km(Favipiravir riboside triphosphate) 0.03 ± 0.02, concentration(Favipiravir riboside triphosphate) 0 to 0.0001 M, Km(Favipiravir riboside triphosphate) 2.1e-05 ± 3.9e-06 M, concentration(unknown compound) 1e-07 M, Vmax 0.52 ± 0.031